Caption: The metabolic pathway of sanguinarine and chelerythrine. 6OMT, norcoclaurine 6′-O-methyltransferase; CNMT, coclaurine-N-methyltransferase; NMCH, N-methylcoclaurine hydroxylase; 4OMT, 4′-O-methyltransferase; BBE, berberine bridge enzyme; CFS, cheilanthifoline synthase; SPS, stylopine synthase; TNMT, tetrahydroprotoberberine cis-N-methyltransferase; MSH, (S)-cis-N-methylstylopine 14′-hydroxylase, P6H, protopine 6′-hydroxylase; DBOX, dihydrobenzophenanthridine oxidase; TDC, (S)-canadine synthase; SMT, (S)-scoulerine 9′-O-methyltransferase.
Paper: Influence of different elicitors on BIA production in Macleaya cordata. Peng Huang, et al. Sci Rep. 2021;11:619. PMC7804250, F1
Pathway figure: Influence of different elicitors on BIA production in Macleaya cordata
